ipsdienol dehydrogenase
KEGG ortholog K20142
Symbol: IDOLDH
EC: 1.1.1.386

## Reactions catalysed
* (R)-Ipsdienol + NAD+ <=> Ipsdienone + NADH + H+ (R10918)
* (R)-Ipsdienol + NADP+ <=> Ipsdienone + NADPH + H+ (R10919)

## Pathways
* Monoterpenoid biosynthesis (map00902)
* Biosynthesis of secondary metabolites (map01110)

## Functional classification
* Enzymes > 1. Oxidoreductases > 1.1  Acting on the CH-OH group of donors > 1.1.1  With NAD+ or NADP+ as acceptor > 1.1.1.386  ipsdienol dehydrogenase

## References
* Figueroa-Teran R et al. Ipsdienol dehydrogenase (IDOLDH): a novel oxidoreductase important for Ips pini pheromone production. Insect Biochem Mol Biol 42:81-90 (2012) doi:10.1016/j.ibmb.2011.10.009
